# PCNA-DNA ligase complex
Organism: Mus musculus
Source: CORUM 5.0

Subunits:
1. Lig1
2. Pcna
3. Pold2
4. Pold3